Reactions and enzymes of one metabolic pathway
1. 1-linoleoyl 2-acyl-sn-glycerol 3-phosphate + dioxygen + reduced ferredoxin [iron-sulfur] cluster + H+ = 1-gamma-linolenoyl 2-acyl-sn-glycerol 3-phosphate + H2O + oxidized ferredoxin [iron-sulfur] cluster
   enzyme: sn-1 linoleoyl-lipid 6-desaturase (EC 1.14.19.46)
   note: natural substrates, generic, protein
   ids: MetaCyc RXN-16069
Gene names in square brackets are Swiss-Prot proteins with that EC number.

Pathway: gamma-linolenate biosynthesis III (cyanobacteria) (MetaCyc pathway; reactions matched in BKMS-react)